dioscorealide B
Homo sapiens, Comparative Toxicogenomics Database, MeSH C516706

Dioscorealide B results in decreased activity of protein:
- SLC22A8 (PMID 32159797)
